adh8a (ZFIN:ZDB-GENE-030529-3)
Organism: Danio rerio
Type: Gene Ontology causal activity model

Annotated activities:
- adh8a has alcohol dehydrogenase (NAD+) activity [PMID 15231826]
- adh8a acts causally upstream of or within ethanol metabolic process [PMID 15231826]
- adh8a acts causally upstream of or within cellular response to xenobiotic stimulus [PMID 18618001]